Systems-based framework to computationally describe putative transcription factors and signaling pathways regulating glycan biosynthesis
A systems-based framework to computationally describe putative transcription factors and signaling pathways regulating glycan biosynthesis. Theodore Groth, et al. Beilstein J Org Chem. 2021;17:1712-1724. PMC8313979, F2

Analysis workflow: ChiP-Seq provides evidence of TF binding to promoter regions with 0 ≤ RP ≤ 1, quantifying the likelihood that this is functionally important. RNA-Seq quantifies Spearman’s correlation (ρ) between TF and gene expression. Filtering these data establishes potential TF–glycogene interactions in specific cancer types. TFs disproportionately regulating specific glycosylation pathways were identified using the above TF–glycogene relationships as well as biochemical knowledge available at GlycoEnzDB (green region). Reactome DB analysis helped to establish cell signaling-TF–glycosylation pathway connectivity that are visualized using alluvial plots. Independently, Cytoscape maps enabled visualization of TF–glycogene relationships in different cancer types (orange region). Clusters in the resulting interactomes were related to pathway maps and signaling processes, and thus developing TF–community signaling pathway relationships.

Automatic matches of the figure's words to Homo sapiens gene names (unchecked): TF, E2F1, ST6GAL1
